# nickel transport system substrate-binding protein
KEGG ortholog K15584
Symbol: nikA, cntA

## Pathways
- ABC transporters (map02010)

## Functional classification
- KEGG Orthology (KO) > Brite Hierarchies > Protein families: signaling and cellular processes > Transporters
- Transporters > ABC transporters, prokaryotic type > Peptide and nickel transporters > Nickel transporter

## Genes in model organisms
- Escherichia coli K-12 MG1655: nikA

## Cross-references
- COG: COG0747
- TC: 3.A.1.5.3 3.A.1.5.33 3.A.1.5.40 3.A.1.5.43

## References
- Navarro C et al. The nik operon of Escherichia coli encodes a periplasmic binding-protein-dependent transport system for nickel. Mol Microbiol 9:1181-91 (1993) PMID:7934931
- Ghssein G et al. Biosynthesis of a broad-spectrum nicotianamine-like metallophore in Staphylococcus aureus. Science 352:1105-9 (2016) doi:10.1126/science.aaf1018
